L-lysyl(37)-[histone H3] + S-adenosyl-L-methionine = N(6)-methyl-L-lysyl(37)-[histone H3] + S-adenosyl-L-homocysteine + H(+)
Rhea reaction RHEA:67112

Left side:
- L-lysyl(37)-[histone H3]: GENERIC:17189; reactive part L-lysine residue (CHEBI:29969, position 37)
- S-adenosyl-L-methionine [S-adenosyl-L-methionine zwitterion]: CHEBI:59789; formula C15H23N6O5S, charge 1; SMILES C[S+](CC[C@H]([NH3+])C(=O)[O-])C[C@H]1O[C@@H](n2cnc3c(N)ncnc32)[C@H](O)[C@@H]1O
Right side:
- N(6)-methyl-L-lysyl(37)-[histone H3]: GENERIC:17190; reactive part N(6)-methyl-L-lysine residue (CHEBI:61929, position 37)
- S-adenosyl-L-homocysteine [S-adenosyl-L-homocysteine zwitterion]: CHEBI:57856; formula C14H20N6O5S, charge 0; SMILES Nc1ncnc2c1ncn2[C@@H]1O[C@H](CSCC[C@H]([NH3+])C(=O)[O-])[C@@H](O)[C@H]1O
- H(+) [hydron]: CHEBI:15378; formula H, charge 1; SMILES [H+]
Reaction SMILES (left to right): *N[C@@H](CCCC[NH3+])C(*)=O.C[S+](CC[C@H]([NH3+])C(=O)[O-])C[C@H]1O[C@@H](N2C=NC3=C2N=CN=C3N)[C@H](O)[C@@H]1O>>*N[C@@H](CCCC[NH2+]C)C(*)=O.NC1=NC=NC2=C1N=CN2[C@@H]1O[C@H](CSCC[C@H]([NH3+])C(=O)[O-])[C@@H](O)[C@H]1O.[H+]
Status: approved, chemically balanced.
Gene Ontology function: GO:0042054 histone methyltransferase activity
Comment: RHEA:67112 part of RHEA:67108
Specific form of: L-lysyl-[histone] + S-adenosyl-L-methionine = N(6)-methyl-L-lysyl-[histone] + S-adenosyl-L-homocysteine + H(+) (RHEA:10024)

Enzymes curated in Swiss-Prot (1 proteins, 1 organisms):
- Schizosaccharomyces pombe (strain 972 / ATCC 24843) (Fission yeast): set7, Histone-lysine N-methyltransferase, H3 lysine-37 specific (Q9Y7Q6; physiological direction left-to-right; experimental; PMID:30773398)

Literature: PMID:30773398
